Reaction: D-glutamine:D-glutamyl-peptide 5-glutamyltransferase
KEGG reaction R04012

## Equation
D-Glutamine + D-Glutamyl-peptide <=> Ammonia + 5-D-Glutamyl-D-glutamyl-peptide

## Compounds
  Ammonia (C00014, NH3)
  D-Glutamine (C00819, C5H10N2O3)
  D-Glutamyl-peptide (C02671, C5H9N2O3R)
  5-D-Glutamyl-D-glutamyl-peptide (C03933, C10H16N3O6R)

## Substrate-product pairs
  D-Glutamyl-peptide / 5-D-Glutamyl-D-glutamyl-peptide (RC00064)

## Pathways
  D-Amino acid metabolism (map00470)

## Enzymes
  D-glutamyltransferase (EC 2.3.2.1)
